Pathway figure: Diagram of IL-17 signaling pathway
Paper: Systemic Immunomodulatory Effects of Codonopsis pilosula Glucofructan on S180 Solid-Tumor-Bearing Mice. Yuting Fan, et al. Int J Mol Sci. 2023 Nov;24(21). PMC10649278, F6
Candidate Homo sapiens genes, from OCR of the figure and alias matching: CD4, TH, TRADD, FADD, AN, MAK, MT-CO2, FRY

Caption: Diagram of IL-17 signaling pathway. Note: Proteins with red background are detected proteins in Table 3.
